Organism: Homo sapiens
Source: UniProt family, family

Members (24):
CLDN1, CLDN10, CLDN11, CLDN12, CLDN14, CLDN15, CLDN16, CLDN17, CLDN18, CLDN19, CLDN2, CLDN20, CLDN22, CLDN23, CLDN24, CLDN25, CLDN3, CLDN34, CLDN4, CLDN5, CLDN6, CLDN7, CLDN8, CLDN9

Category: Claudin